Schematic model depicting the proposed signaling pathway in LH/hCG-induced the resumption of meiosis
The art of oocyte meiotic arrest regulation. Bo Pan, et al. Reprod Biol Endocrinol. 2019;17:8. PMC6320606, Fig. 3

Schematic model depicting the proposed signaling pathway in LH/hCG-induced the resumption of meiosis. LH surge results in the dephosphorylation and deactivation of NPR2 via the phosphoprotein of phosphatase (PPP)-family in the cumulus granulosa cell [], NPPC production and secretion in the mural granulosa cell. The LH/LHR-induced activation of cAMP/PKA increases the following compounds in the mural granulosa cell: phosphorylation of the cGMP-PDE5, EGF and EGF-like factors production and secretion, and ER expression []. The rapid phosphorylation of the cGMP-PDE5 is responsible for converting cGMP into 5’GMP, causes the outward diffusion of intraoocyte cGMP, leads to the release of cAMP-PDE activity within the oocyte, in turn, the activated cAMP-PDE catalyses the cAMP into AMP, ultimately results in meiotic resumption []; The production of EGF and EGF-like factors activates the EGFR signaling elevates calcium of cumulus granulosa cells further to inactivate NPR2 []; Furthermore, the decrease of ER serves as an augment step []. cGMP-PDE5: cGMP phosphodiesterase 5; EGF-like factors: amphiregulin (AREG), epiregulin (EREG), and β-cellulin (BTC)

Text mining of the figure suggests these Homo sapiens genes: FSHR, NPPC, BMP15, GDF9, EGF, NPR2, EGFR, COMP, MYT1, WEE1
